# Oclacitinib maleate (USAN)
KEGG drug D10142

Properties
* Formula: C15H23N5O2S. C4H4O4
* Exact mass: 453.1682
* Mol weight: 453.51

Efficacy
* Antipruritic, Immunosuppressant (veterinary), Janus kinase (JAK) inhibitor

Targets
* JAK1

Class
* Anti-inflammatory
* DG01985  Disease modifying anti-rheumatic drug (DMARD)
* DG02020  JAK inhibitor

Classification
* Drug groups > Anti-inflammatory > DG01985  Disease modifying anti-rheumatic drug (DMARD) > DG02020  JAK inhibitor > DG02005  Oclacitinib
* Target-based classification of drugs > Protein kinases > Non-receptor tyrosine kinases > JAK family > JAK1

Comment
* Treatment of atopic dermatitis and pruritus, veterinary pharmaceutical
* Chemical structure group: DG02005

Cross-references
* CAS: 1208319-27-0
* PubChem: 135626860
* LigandBox: D10142
